Taar5 (MGI:MGI:2685073)
GO-CAM causal activity model. Organism: Mus musculus.

Annotated activities:
- Taar5 has G protein-coupled amine receptor activity [automatically integrated combinatorial: PMID 15718104]
- Taar5 acts causally upstream of or within G protein-coupled receptor signaling pathway [automatically integrated combinatorial: PMID 15718104]
Other statements:
- Taar5 (located in membrane) [automatically integrated combinatorial: PMID 15718104]